Target: WRN RecQ like helicase
Class: enzyme
Family: RecQ helicases
Genes: human WRN; mouse Wrn; rat Wrn

Ligands:
1. H3B-960 (inhibitor, inhibition; pKi 7.5; human; PMID 37403936)
2. H3B-960 (inhibitor, inhibition; pIC50 7.7; human; PMID 37403936)
3. H3B-968 (inhibitor, inhibition; pIC50 8.0; human; PMID 37403936)
4. ML216 (inhibitor, inhibition; pIC50 5.6; human; PMID 24012121)
5. MOMA-341 (inhibitor, inhibition; pIC50 10.8-11.3; human)
6. VVD-133214 (inhibitor, inhibition; pIC50 6.9; human; PMID 38658751)
7. VVD-133214 (inhibitor, inhibition; pIC50 7.0; mouse; PMID 38658751)
8. compound 6 [PMID: 38134034] (inhibitor, inhibition; pIC50 4.9; human; PMID 38134034)
9. romoverlib (inhibitor, inhibition; pIC50 7.0; human)